Chelating Agents (part 1 of 3)
Homo sapiens, Comparative Toxicogenomics Database, MeSH D002614

Chelating Agents analog results in decreased activity of protein:
- ACE (PMID 22200082)

Interactions in context:
- [Chelating Agents binds to Copper] which results in decreased expression of ACTB mRNA (PMID 30911355)
- [Chelating Agents binds to Copper] which results in decreased expression of ACTG1 mRNA (PMID 30911355)
- [Chelating Agents binds to Copper] which results in increased expression of ADCY3 mRNA (PMID 30911355)
- [Chelating Agents binds to Copper] which results in increased expression of ADCY6 mRNA (PMID 31162603)
- [Chelating Agents binds to Copper] which results in decreased expression of AIFM1 mRNA (PMID 30911355)
- [Chelating Agents binds to Copper] which results in increased expression of AKR1B1 mRNA (PMID 30911355)
- [Chelating Agents binds to Copper] which results in decreased expression of AKT1 mRNA (PMID 30911355)
- [Chelating Agents binds to Copper] which results in decreased phosphorylation of AKT1 protein (PMID 30911355)
- [Chelating Agents binds to Copper] which results in decreased expression of AKT2 mRNA (PMID 30911355)
- [Chelating Agents binds to Copper] which results in increased expression of ANAPC10 mRNA (PMID 30911355)
- [Chelating Agents binds to Copper] which results in decreased expression of ANAPC11 mRNA (PMID 30911355)
- [Chelating Agents binds to Copper] which results in decreased expression of ANAPC13 mRNA (PMID 30911355)
- [Chelating Agents binds to Copper] which results in decreased expression of ANAPC2 mRNA (PMID 30911355)
- [Chelating Agents binds to Copper] which results in decreased expression of ANAPC4 mRNA (PMID 30911355)
- [Chelating Agents binds to Copper] which results in decreased expression of ANAPC5 mRNA (PMID 30911355)
- [Chelating Agents binds to Copper] which results in decreased expression of ANAPC7 mRNA (PMID 30911355)
- [Chelating Agents binds to Copper] which results in decreased expression of ANGPT1 mRNA (PMID 30911355)
- [Chelating Agents binds to Copper] which results in increased expression of ANGPT4 mRNA (PMID 30911355)
- [Chelating Agents binds to Copper] which results in increased expression of APAF1 mRNA (PMID 30911355)
- [Chelating Agents binds to Copper] which results in decreased expression of APC mRNA (PMID 30911355)
- [Chelating Agents binds to Copper] which results in decreased expression of ARRB1 mRNA (PMID 30911355)
- [Chelating Agents binds to Copper] which results in decreased expression of ARRB2 mRNA (PMID 30911355)
- [Chelating Agents binds to Copper] which results in increased expression of ATF2 mRNA (PMID 30911355)
- [Chelating Agents binds to Copper] which results in increased expression of ATF4 mRNA (PMID 30911355)
- [Chelating Agents binds to Copper] which results in decreased expression of ATF5 mRNA (PMID 31162603)
- [Chelating Agents binds to Copper] which results in increased expression of ATM mRNA (PMID 30911355)
- [Chelating Agents binds to Copper] which results in decreased expression of ATR mRNA (PMID 30911355)
- [Chelating Agents binds to Copper] which results in increased expression of AXIN1 mRNA (PMID 30911355)
- [Chelating Agents binds to Copper] which results in decreased expression of BAD mRNA (PMID 30911355)
- [Chelating Agents binds to Copper] which results in decreased expression of BAX mRNA (PMID 30911355)
- [Chelating Agents binds to Copper] which results in increased expression of BBC3 mRNA (PMID 30911355)
- [Chelating Agents binds to Copper] which results in increased expression of BCL10 mRNA (PMID 30911355)
- [Chelating Agents binds to Copper] which results in decreased expression of BCL2 protein (PMID 30911355)
- [Chelating Agents binds to Copper] which results in increased expression of BCL2A1 mRNA (PMID 30911355)
- [Chelating Agents binds to Copper] which results in decreased expression of BDNF mRNA (PMID 30911355)
- [Chelating Agents binds to Copper] which results in increased expression of BICDL1 mRNA (PMID 31162603)
- [Chelating Agents binds to Copper] which results in increased expression of BID mRNA (PMID 30911355)
- [Chelating Agents binds to Copper] which results in increased expression of BIRC2 mRNA (PMID 30911355)
- [Chelating Agents binds to Copper] which affects the expression of BIRC3 mRNA (PMID 30911355)
- [Chelating Agents binds to Copper] which results in decreased expression of BIRC5 mRNA (PMID 30911355)
- [Chelating Agents binds to Copper] which results in decreased expression of BMP2 mRNA (PMID 30911355, 31162603)
- [Chelating Agents binds to Copper] which results in decreased expression of BOC mRNA (PMID 31162603)
- [Chelating Agents binds to Copper] which results in increased expression of BRAF mRNA (PMID 30911355)
- [Chelating Agents binds to Copper] which results in increased expression of BRCA1 mRNA (PMID 30911355)
- [Chelating Agents binds to Copper] which results in decreased expression of BUB1 mRNA (PMID 30911355)
- [Chelating Agents binds to Copper] which results in decreased expression of BUB1B mRNA (PMID 30911355)
- [Chelating Agents binds to Copper] which results in increased expression of BUB3 mRNA (PMID 30911355)
- [Chelating Agents binds to Copper] which results in increased expression of C1QL1 mRNA (PMID 31162603)
- [Chelating Agents binds to Copper] which results in increased expression of CACNA1G mRNA (PMID 30911355)
- [Chelating Agents binds to Copper] which results in decreased expression of CACNA2D2 mRNA (PMID 30911355)
- [Chelating Agents binds to Copper] which results in increased expression of CACNB1 mRNA (PMID 30911355)
- [Chelating Agents binds to Copper] which results in increased expression of CACNB4 mRNA (PMID 30911355)
- [Chelating Agents binds to Copper] which results in increased expression of CACNG8 mRNA (PMID 30911355)
- [Chelating Agents binds to Copper] which results in increased expression of CALM1 mRNA (PMID 30911355)
- [Chelating Agents binds to Copper] which results in decreased expression of CALM2 mRNA (PMID 30911355)
- [Chelating Agents binds to Copper] which results in decreased expression of CALM3 mRNA (PMID 30911355)
- [Chelating Agents binds to Copper] which results in decreased expression of CAPN1 mRNA (PMID 30911355)
- [Chelating Agents binds to Copper] which results in decreased expression of CARD10 mRNA (PMID 30911355)
- [Chelating Agents binds to Copper] which results in increased cleavage of CASP3 protein (PMID 30911355)
- [Chelating Agents binds to Copper] which results in increased expression of CASP3 mRNA (PMID 30911355)
- [Chelating Agents binds to Copper] which results in increased expression of CASP7 mRNA (PMID 30911355)
- [Chelating Agents binds to Copper] which results in increased cleavage of CASP9 protein (PMID 30911355)
- [Chelating Agents binds to Copper] which results in decreased expression of CBLB mRNA (PMID 30911355)
- [Chelating Agents binds to Copper] which results in increased expression of CBR3 mRNA (PMID 30911355)
- [Chelating Agents binds to Copper] which results in decreased expression of CCL2 mRNA (PMID 31162603)
- [Chelating Agents binds to Copper] which results in increased expression of CCNA1 mRNA (PMID 30911355)
- [Chelating Agents binds to Copper] which results in decreased expression of CCNB1 mRNA (PMID 30911355)
- [Chelating Agents binds to Copper] which results in decreased expression of CCNB2 mRNA (PMID 30911355)
- [Chelating Agents binds to Copper] which results in decreased expression of CCND1 mRNA (PMID 30911355)
- [Chelating Agents binds to Copper] which affects the expression of CCND2 mRNA (PMID 30911355)
- [Chelating Agents binds to Copper] which results in decreased expression of CCND3 mRNA (PMID 30911355)
- [Chelating Agents binds to Copper] which affects the expression of CCNE1 mRNA (PMID 30911355)
- [Chelating Agents binds to Copper] which results in increased expression of CCNG1 mRNA (PMID 30911355)
- [Chelating Agents binds to Copper] which results in increased expression of CCNG2 mRNA (PMID 30911355)
- [Chelating Agents binds to Copper] which results in decreased expression of CD14 mRNA (PMID 30911355)
- [Chelating Agents binds to Copper] which results in increased expression of CDC14A mRNA (PMID 30911355)
- [Chelating Agents binds to Copper] which results in increased expression of CDC14B mRNA (PMID 30911355)
- [Chelating Agents binds to Copper] which results in increased expression of CDC16 mRNA (PMID 30911355)
- [Chelating Agents binds to Copper] which results in decreased expression of CDC20 mRNA (PMID 30911355)
- [Chelating Agents binds to Copper] which results in increased expression of CDC25A mRNA (PMID 30911355)
- [Chelating Agents binds to Copper] which results in decreased expression of CDC25B mRNA (PMID 30911355)
- [Chelating Agents binds to Copper] which results in increased expression of CDC25C mRNA (PMID 30911355)
- [Chelating Agents binds to Copper] which results in decreased expression of CDC26 mRNA (PMID 30911355)
- [Chelating Agents binds to Copper] which results in decreased expression of CDC27 mRNA (PMID 30911355)
- [Chelating Agents binds to Copper] which results in decreased expression of CDC37 mRNA (PMID 30911355)
- [Chelating Agents binds to Copper] which results in increased expression of CDC6 mRNA (PMID 30911355)
- [Chelating Agents binds to Copper] which results in increased expression of CDC7 mRNA (PMID 30911355)
- [Chelating Agents binds to Copper] which results in decreased expression of CDH1 mRNA (PMID 30911355)
- [Chelating Agents binds to Copper] which affects the expression of CDK1 mRNA (PMID 30911355)
- [Chelating Agents binds to Copper] which results in decreased expression of CDK2 mRNA (PMID 30911355)
- [Chelating Agents binds to Copper] which results in decreased expression of CDK4 mRNA (PMID 30911355)
- [Chelating Agents binds to Copper] which results in increased expression of CDK7 mRNA (PMID 30911355)
- [Chelating Agents binds to Copper] which results in increased expression of CDKN1A mRNA (PMID 30911355)
- [Chelating Agents binds to Copper] which results in increased expression of CDKN1A protein (PMID 30911355)
- [Chelating Agents binds to Copper] which results in increased expression of CDKN1B mRNA (PMID 30911355)
- [Chelating Agents binds to Copper] which results in decreased expression of CDKN2A mRNA (PMID 30911355)
- [Chelating Agents binds to Copper] which results in increased expression of CDKN2B mRNA (PMID 30911355)
- [Chelating Agents binds to Copper] which results in decreased expression of CDKN2C mRNA (PMID 30911355)
- [Chelating Agents binds to Copper] which results in increased expression of CDKN2D mRNA (PMID 30911355)
- [Chelating Agents binds to Copper] which results in increased expression of CDKN2D protein (PMID 30911355)
- [Chelating Agents binds to Copper] which results in increased expression of CFLAR mRNA (PMID 30911355)
- [Chelating Agents binds to Copper] which results in increased expression of CHAC1 mRNA (PMID 30911355)
- [Chelating Agents binds to Copper] which results in increased expression of CHEK1 mRNA (PMID 30911355)
- [Chelating Agents binds to Copper] which results in decreased expression of CHEK2 mRNA (PMID 30911355)
- [Chelating Agents binds to Copper] which results in decreased expression of CHRDL1 mRNA (PMID 31162603)
- [Chelating Agents binds to Copper] which results in decreased expression of CKS2 mRNA (PMID 30911355)
- [Chelating Agents binds to Copper] which results in decreased expression of CLSTN3 mRNA (PMID 31162603)
- [Chelating Agents binds to Copper] which affects the expression of COL1A1 mRNA (PMID 30911355)
- [Chelating Agents binds to Copper] which results in decreased expression of COL3A1 mRNA (PMID 30911355, 31162603)
- [Chelating Agents binds to Copper] which results in decreased expression of COL4A1 mRNA (PMID 30911355)
- [Chelating Agents binds to Copper] which results in decreased expression of COL4A2 mRNA (PMID 30911355)
- [Chelating Agents binds to Copper] which results in increased expression of COL4A3 mRNA (PMID 30911355)
- [Chelating Agents binds to Copper] which results in increased expression of COL4A4 mRNA (PMID 30911355)
- [Chelating Agents binds to Copper] which results in decreased expression of COL6A1 mRNA (PMID 30911355)
- [Chelating Agents binds to Copper] which results in increased expression of COL6A2 mRNA (PMID 30911355)
- [Chelating Agents binds to Copper] which results in increased expression of CREB1 mRNA (PMID 30911355)
- [Chelating Agents binds to Copper] which results in increased expression of CREB3 mRNA (PMID 30911355)
- [Chelating Agents binds to Copper] which results in decreased expression of CREB3L1 mRNA (PMID 30911355)
- [Chelating Agents binds to Copper] which results in decreased expression of CREB3L2 mRNA (PMID 30911355)
- [Chelating Agents binds to Copper] which results in increased expression of CREB3L2 mRNA (PMID 30911355)
- [Chelating Agents binds to Copper] which affects the expression of CREB3L4 mRNA (PMID 30911355)
- [Chelating Agents binds to Copper] which results in increased expression of CREB5 mRNA (PMID 30911355)
- [Chelating Agents binds to Copper] which results in increased expression of CREBBP mRNA (PMID 30911355)
- [Chelating Agents binds to Copper] which results in decreased expression of CREM mRNA (PMID 30911355)
- [Chelating Agents binds to Copper] which results in increased expression of CRK mRNA (PMID 30911355)
- [Chelating Agents binds to Copper] which results in increased expression of CRKL mRNA (PMID 30911355)
- [Chelating Agents binds to Copper] which results in increased expression of CRTC2 mRNA (PMID 30911355)
- [Chelating Agents binds to Copper] which results in decreased expression of CRTC3 mRNA (PMID 31162603)
- [Chelating Agents binds to Copper] which affects the expression of CSF1 mRNA (PMID 30911355)
- [Chelating Agents binds to Copper] which results in increased expression of CSF3 mRNA (PMID 30911355)
- [Chelating Agents binds to Copper] which results in increased expression of CSNK2A1 mRNA (PMID 30911355)
- [Chelating Agents binds to Copper] which results in increased expression of CSNK2A2 mRNA (PMID 30911355)
- [Chelating Agents binds to Copper] which results in decreased expression of CSPG4 mRNA (PMID 31162603)
- [Chelating Agents binds to Copper] which results in increased expression of CTNNA1 mRNA (PMID 30911355)
- [Chelating Agents binds to Copper] which results in decreased expression of CTSB mRNA (PMID 30911355)
- [Chelating Agents binds to Copper] which results in decreased expression of CTSC mRNA (PMID 30911355)
- [Chelating Agents binds to Copper] which results in decreased expression of CTSD mRNA (PMID 30911355)
- [Chelating Agents binds to Copper] which results in decreased expression of CTSF mRNA (PMID 30911355)
- [Chelating Agents binds to Copper] which results in decreased expression of CTSH mRNA (PMID 30911355)
- [Chelating Agents binds to Copper] which results in increased expression of CTSL mRNA (PMID 30911355)
- [Chelating Agents binds to Copper] which results in increased expression of CTSS mRNA (PMID 30911355)
- [Chelating Agents binds to Copper] which results in decreased expression of CTSZ mRNA (PMID 30911355)
- [Chelating Agents binds to Copper] which affects the expression of CXCL2 mRNA (PMID 30911355)
- [Chelating Agents binds to Copper] which results in increased expression of CXCL8 mRNA (PMID 30911355)
- [Chelating Agents binds to Copper] which results in increased expression of CYCS mRNA (PMID 30911355)
- [Chelating Agents binds to Copper] which results in decreased expression of DAB2IP mRNA (PMID 30911355)
- [Chelating Agents binds to Copper] which affects the expression of DAPK1 mRNA (PMID 30911355)
- [Chelating Agents binds to Copper] which results in decreased expression of DBF4 mRNA (PMID 30911355)
- [Chelating Agents binds to Copper] which results in decreased expression of DBNL mRNA (PMID 31162603)
- [Chelating Agents binds to Copper] which results in increased expression of DDB2 mRNA (PMID 30911355)
- [Chelating Agents binds to Copper] which results in increased expression of DDIT3 mRNA (PMID 30911355)
- [Chelating Agents binds to Copper] which results in increased expression of DDIT4 mRNA (PMID 30911355)
- [Chelating Agents binds to Copper] which results in decreased expression of DDX56 mRNA (PMID 31162603)
- [Chelating Agents binds to Copper] which results in decreased expression of DFFA mRNA (PMID 30911355)
- [Chelating Agents binds to Copper] which results in decreased expression of DFFB mRNA (PMID 30911355)
- [Chelating Agents binds to Copper] which results in increased expression of DUSP1 mRNA (PMID 30911355)
- [Chelating Agents binds to Copper] which affects the expression of DUSP10 mRNA (PMID 30911355)
- [Chelating Agents binds to Copper] which results in increased expression of DUSP16 mRNA (PMID 30911355)
- [Chelating Agents binds to Copper] which results in increased expression of DUSP3 mRNA (PMID 30911355)
- [Chelating Agents binds to Copper] which results in increased expression of DUSP4 mRNA (PMID 30911355)
- [Chelating Agents binds to Copper] which results in increased expression of DUSP5 mRNA (PMID 30911355)
- [Chelating Agents binds to Copper] which results in increased expression of DUSP6 mRNA (PMID 30911355)
- [Chelating Agents binds to Copper] which results in decreased expression of DUSP9 mRNA (PMID 30911355)
- [Chelating Agents binds to Copper] which results in increased expression of DVL2 mRNA (PMID 30911355)
- [Chelating Agents binds to Copper] which results in decreased expression of E2F1 mRNA (PMID 31162603)
- [Chelating Agents binds to Copper] which results in increased expression of E2F1 mRNA (PMID 30911355)
- [Chelating Agents binds to Copper] which results in decreased expression of E2F2 mRNA (PMID 30911355)
- [Chelating Agents binds to Copper] which affects the expression of E2F3 mRNA (PMID 30911355)
- [Chelating Agents binds to Copper] which results in decreased expression of E2F4 mRNA (PMID 30911355)
- [Chelating Agents binds to Copper] which results in increased expression of EFNA1 mRNA (PMID 30911355)
- [Chelating Agents binds to Copper] which results in increased expression of EFNA3 mRNA (PMID 30911355)
- [Chelating Agents binds to Copper] which results in increased expression of EFNA4 mRNA (PMID 30911355)
- [Chelating Agents binds to Copper] which affects the expression of EGFR mRNA (PMID 30911355)
- [Chelating Agents binds to Copper] which results in increased expression of EGLN1 mRNA (PMID 30911355)
- [Chelating Agents binds to Copper] which affects the expression of EGLN3 mRNA (PMID 30911355)
- [Chelating Agents binds to Copper] which results in increased expression of EGR3 mRNA (PMID 31162603)
- [Chelating Agents binds to Copper] which affects the expression of EIF2AK3 mRNA (PMID 30911355)
- [Chelating Agents binds to Copper] which results in increased expression of EIF2S1 mRNA (PMID 30911355)
- [Chelating Agents binds to Copper] which results in increased expression of EIF4B mRNA (PMID 30911355)
- [Chelating Agents binds to Copper] which results in decreased expression of EIF4E mRNA (PMID 30911355)
- [Chelating Agents binds to Copper] which results in decreased expression of EIF4E2 mRNA (PMID 30911355)
- [Chelating Agents binds to Copper] which results in increased expression of EIF4EBP1 mRNA (PMID 30911355)
- [Chelating Agents binds to Copper] which results in decreased expression of ELK1 mRNA (PMID 30911355)
- [Chelating Agents binds to Copper] which results in increased expression of ELK4 mRNA (PMID 30911355)
- [Chelating Agents binds to Copper] which results in increased expression of EP300 mRNA (PMID 30911355)
- [Chelating Agents binds to Copper] which results in increased expression of EPAS1 mRNA (PMID 30911355)
- [Chelating Agents binds to Copper] which results in decreased expression of EPM2A mRNA (PMID 31162603)
- [Chelating Agents binds to Copper] which results in decreased expression of EPOR mRNA (PMID 30911355)
- [Chelating Agents binds to Copper] which results in decreased expression of ERCC3 mRNA (PMID 31162603)
- [Chelating Agents binds to Copper] which results in increased expression of ERN1 mRNA (PMID 30911355)
- [Chelating Agents binds to Copper] which results in decreased expression of ESPL1 mRNA (PMID 30911355)
- [Chelating Agents binds to Copper] which affects the expression of ETS1 mRNA (PMID 30911355)
- [Chelating Agents binds to Copper] which results in decreased expression of F2R mRNA (PMID 30911355)
- [Chelating Agents binds to Copper] which results in decreased expression of FADD mRNA (PMID 30911355)
- [Chelating Agents binds to Copper] which results in increased expression of FGF11 mRNA (PMID 30911355)
- [Chelating Agents binds to Copper] which results in decreased expression of FGF12 mRNA (PMID 30911355)
- [Chelating Agents binds to Copper] which results in decreased expression of FGF17 mRNA (PMID 30911355)
- [Chelating Agents binds to Copper] which affects the expression of FGF2 mRNA (PMID 30911355)
- [Chelating Agents binds to Copper] which affects the expression of FGFR1 mRNA (PMID 30911355)
- [Chelating Agents binds to Copper] which results in decreased expression of FGFR2 mRNA (PMID 30911355)
- [Chelating Agents binds to Copper] which results in increased expression of FGFR3 mRNA (PMID 30911355)
- [Chelating Agents binds to Copper] which results in decreased expression of FGFR4 mRNA (PMID 30911355, 31162603)
- [Chelating Agents binds to Copper] which results in decreased expression of FH mRNA (PMID 30911355)
- [Chelating Agents binds to Copper] which results in decreased expression of FLNA mRNA (PMID 30911355)
- [Chelating Agents binds to Copper] which results in increased expression of FLNB mRNA (PMID 30911355)
- [Chelating Agents binds to Copper] which results in increased expression of FLNC mRNA (PMID 30911355)
- [Chelating Agents binds to Copper] which results in increased expression of FOLR1 mRNA (PMID 31162603)
- [Chelating Agents binds to Copper] which results in increased expression of FOS mRNA (PMID 30911355)
- [Chelating Agents binds to Copper] which results in increased expression of FOXO1 mRNA (PMID 30911355)
- [Chelating Agents binds to Copper] which results in increased expression of FOXO3 mRNA (PMID 30911355)
- [Chelating Agents binds to Copper] which results in decreased expression of FPGS mRNA (PMID 31162603)
- [Chelating Agents binds to Copper] which results in increased expression of FTH1 mRNA (PMID 30911355)
- [Chelating Agents binds to Copper] which affects the expression of FZD1 mRNA (PMID 30911355)
- [Chelating Agents binds to Copper] which affects the expression of FZD10 mRNA (PMID 30911355)
- [Chelating Agents binds to Copper] which results in increased expression of FZD7 mRNA (PMID 30911355)
- [Chelating Agents binds to Copper] which results in increased expression of FZD8 mRNA (PMID 30911355)
- [Chelating Agents binds to Copper] which results in decreased expression of FZR1 mRNA (PMID 30911355)
- [Chelating Agents binds to Copper] which results in decreased expression of G6PC3 mRNA (PMID 30911355)
- [Chelating Agents binds to Copper] which results in increased expression of GADD45A mRNA (PMID 30911355)
- [Chelating Agents binds to Copper] which results in increased expression of GADD45B mRNA (PMID 30911355)
- [Chelating Agents binds to Copper] which results in increased expression of GCLC mRNA (PMID 30911355)
- [Chelating Agents binds to Copper] which results in increased expression of GCLM mRNA (PMID 30911355)
- [Chelating Agents binds to Copper] which results in decreased expression of GHR mRNA (PMID 30911355)
- [Chelating Agents binds to Copper] which results in increased expression of GLIS2 mRNA (PMID 31162603)
